Increase, Hemopericardium
Key event 2383, AOP-Wiki

Level of organisation: Organ
Upstream events: Decrease, Vascular integrity; Reduction, Angiogenesis
Downstream events: Increase, Early Life Stage Mortality

Part of:
- Peroxisome proliferator-activated receptor alpha activation leading to early life stage mortality via reduced adenosine triphosphate (AOP 612, as key event)
- Peroxisome proliferator-activated receptor alpha activation leading to early life stage mortality via increased reactive oxygen species production (AOP 613, as key event)
- Peroxisome proliferator-activated receptor alpha activation leading to early life stage mortality via reduced vascular endothelial growth factor (AOP 614, as key event)